RHEA:49228: bacteriochlorophyll a synthase

Enzyme classification: EC 2.5.1.133, bacteriochlorophyll a synthase
Equation: bacteriochlorophyllide a + (2E,6E,10E)-geranylgeranyl diphosphate + H(+) = geranylgeranyl-bacteriochlorophyllide a + diphosphate
Left side:
- bacteriochlorophyllide a [bacteriochlorophyllide a(2−)]: CHEBI:90795; formula C35H34MgN4O6, charge -2; SMILES CC[C@H]1C2=Cc3c(C)c4c5n3[Mg-2]36n7c(c(C)c(C(C)=O)c7=CC(=[N+]23)[C@@H]1C)=CC1=[N+]6C(=C5[C-](C(=O)OC)C4=O)[C@@H](CCC(=O)[O-])[C@@H]1C
- (2E,6E,10E)-geranylgeranyl diphosphate [2-trans,6-trans,10-trans-geranylgeranyl diphosphate(3−)]: CHEBI:58756; formula C20H33O7P2, charge -3; SMILES CC(C)=CCC/C(C)=C/CC/C(C)=C/CC/C(C)=C/COP(=O)([O-])OP(=O)([O-])[O-]
- H(+) [hydron]: CHEBI:15378; formula H, charge 1; SMILES [H+]
Right side:
- geranylgeranyl-bacteriochlorophyllide a [geranylgeranyl bacteriochlorophyllide a(1−)]: CHEBI:90849; formula C55H67MgN4O6, charge -1; SMILES CC[C@H]1C2=Cc3c(C)c4c5n3[Mg-2]36n7c(c(C)c(C(C)=O)c7=CC(=[N+]23)[C@@H]1C)=CC1=[N+]6C(=C5[C-](C(=O)OC)C4=O)[C@@H](CCC(=O)OC/C=C(\C)CC/C=C(\C)CC/C=C(\C)CCC=C(C)C)[C@@H]1C
- diphosphate [diphosphate(3−)]: CHEBI:33019; formula HO7P2, charge -3; SMILES O=P([O-])([O-])OP(=O)([O-])O
Reaction SMILES (left to right): CC[C@H]1/C2=C/C3=C(\C)C4=C5C(=C6[C@@H](CCC(=O)[O-])[C@H](C)C7=[N+]6[Mg-2]6(N53)N3/C(=C\7)C(C)=C(C(C)=O)/C3=C/C(=[N+]26)[C@@H]1C)[C-](C(=O)OC)C4=O.CC(C)=CCC/C(C)=C/CC/C(C)=C/CC/C(C)=C/COP(=O)([O-])OP(=O)([O-])[O-].[H+]>>CC[C@H]1/C2=C/C3=C(\C)C4=C5C(=C6[C@@H](CCC(=O)OC/C=C(\C)CC/C=C(\C)CC/C=C(\C)CCC=C(C)C)[C@H](C)C7=[N+]6[Mg-2]6(N53)N3/C(=C\7)C(C)=C(C(C)=O)/C3=C/C(=[N+]26)[C@@H]1C)[C-](C(=O)OC)C4=O.O=P([O-])([O-])OP(=O)([O-])O
Status: approved, chemically balanced.
Cross-references: MetaCyc RXN-8788; KEGG R11514

Enzymes curated in Swiss-Prot (4 proteins, 4 organisms):
- Cereibacter sphaeroides (strain ATCC 17023 / DSM 158 / JCM 6121 / CCUG 31486 / LMG 2827 / NBRC 12203 / NCIMB 8253 / ATH 2.4.1.) (Rhodobacter sphaeroides): bchG, Bacteriochlorophyll a synthase (Q9Z5D6; physiological direction left-to-right; experimental; PMID:10809697, PMID:26258685)
- Chlorobaculum tepidum (strain ATCC 49652 / DSM 12025 / NBRC 103806 / TLS) (Chlorobium tepidum): bchG, Bacteriochlorophyll a synthase (H2VFJ6; physiological direction left-to-right; experimental; PMID:26258685)
- Rhodobacter capsulatus (strain ATCC BAA-309 / NBRC 16581 / SB1003): bchG, Bacteriochlorophyll a synthase (P26170; physiological direction left-to-right; experimental; PMID:9092496)
- Chloroflexus aurantiacus (strain ATCC 29366 / DSM 635 / J-10-fl): bchG, Bacteriochlorophyll a synthase (P33326; physiological direction left-to-right; by similarity)

Literature: PMID:26258685, PMID:10809697, PMID:9092496, PMID:12560989
